Guanine nucleotide-binding protein G(o) subunit alpha (gene GNAO1, UniProt P09471, HMDBP11470, locus 16q13)

Organism: Homo sapiens
EC: 3.6.5.-
General function: Involved in signal transducer activity
Specific function: Guanine nucleotide-binding proteins (G proteins) are involved as modulators or transducers in various transmembrane signaling systems. The G(o) protein function is not clear
Domains: G-alpha (PF00503)

Associated metabolites
Guanosine triphosphate; Guanosine diphosphate; Guanosine monophosphate

Gene Ontology
Function: nucleotide binding; gtp binding; guanyl ribonucleotide binding; guanyl nucleotide binding; binding; purine nucleotide binding; signal transducer activity; molecular transducer activity
Process: biological regulation; regulation of biological process; g-protein coupled receptor protein signaling pathway; regulation of cellular process; signal transduction; signaling; signaling pathway; cell surface receptor linked signaling pathway

References
PMID 1901650, PMID 3124840, PMID 10330115